A KEGG ortholog group

Reactions catalysed
* Terpendole I + 2 Dimethylallyl diphosphate <=> 20,21-Diprenylterpendole I + 2 Diphosphate (R10369)
* Terpendole C + 2 Dimethylallyl diphosphate <=> 20,21-Diprenylterpendole C + 2 Diphosphate (R10383)
* Terpendole J + 2 Dimethylallyl diphosphate <=> 20,21-Diprenylterpendole J + 2 Diphosphate (R10384)

Pathways
* Indole diterpene alkaloid biosynthesis (map00403)
* Biosynthesis of secondary metabolites (map01110)

This ortholog is dimethylallyldiphosphate transferase.
KEGG ortholog K18394
Symbol: LTME

References
* Young CA et al. A complex gene cluster for indole-diterpene biosynthesis in the grass endophyte Neotyphodium lolii. Fungal Genet Biol 43:679-93 (2006) doi:10.1016/j.fgb.2006.04.004
* Saikia S et al. Functional analysis of an indole-diterpene gene cluster for lolitrem B biosynthesis in the grass endosymbiont Epichloe festucae. FEBS Lett 586:2563-9 (2012) doi:10.1016/j.febslet.2012.06.035
